Reaction: 1,2-Diacyl-sn-glycerol(20:5(5Z,8Z,11Z,14Z,17Z)/18:0) (MNXM1091568) + CDP-ethanolamine (MNXM1103456) = Phosphatidylethanolamine(20:5(5Z,8Z,11Z,14Z,17Z)/18:0) (MNXM1093902) + CMP (MNXM1103302)
Not balanced or not checked.
Compounds:
- 1,2-Diacyl-sn-glycerol(20:5(5Z,8Z,11Z,14Z,17Z)/18:0) (MNXM1091568; biggM:12dgr205n3180)
- CDP-ethanolamine (MNXM1103456; chebi:57876), C11H19N4O11P2, charge -1, SMILES NC1=NC(=O)N([C@@H]2O[C@H](COP(=O)([O-])OP(=O)([O-])OCC[NH3+])[C@@H](O)[C@H]2O)C=C1
- Phosphatidylethanolamine(20:5(5Z,8Z,11Z,14Z,17Z)/18:0) (MNXM1093902; biggM:pe205n3180)
- CMP (MNXM1103302; chebi:60377), C9H12N3O8P, charge -2, SMILES NC1=NC(=O)N([C@@H]2O[C@H](COP(=O)([O-])[O-])[C@@H](O)[C@H]2O)C=C1

The same reaction in each source database:
- BiGG: CMP C9H12N3O8P + H+ + Phosphatidylethanolamine(20:5(5Z,8Z,11Z,14Z,17Z)/18:0) = CDPethanolamine C11H19N4O11P2 + 1,2-Diacyl-sn-glycerol(20:5(5Z,8Z,11Z,14Z,17Z)/18:0)

Names: CDP-ethanolamine: diacylglycerol ethanolamine phosphotransferase (20:5(5Z,8Z,11Z,14Z,17Z)/18:0)

Source identifiers: BiGG ETHAPT_EPA_STC_c
MetaNetX MNXR156218
